Isopentenyl diphosphate biosynthesis via DXP pathway in Shigella boydii serotype 18 (strain CDC 3083-94 / BS512)

Class: Isoprenoid biosynthesis

Sub-pathway: isopentenyl diphosphate from 1-deoxy-D-xylulose 5-phosphate
Step 2 of 6: 2-C-methyl-D-erythritol 4-phosphate cytidylyltransferase, gene ispD (SbBS512_E3127), UniProt B2TZI4, EC 2.7.7.60
  2-C-methyl-D-erythritol 4-phosphate + CTP + H(+) = 4-CDP-2-C-methyl-D-erythritol + diphosphate [RHEA:13429]
  Function: Catalyzes the formation of 4-diphosphocytidyl-2-C-methyl-D-erythritol from CTP and 2-C-methyl-D-erythritol 4-phosphate (MEP).
  Evidence for the pathway: by sequence model
Step 3 of 6: 4-diphosphocytidyl-2-C-methyl-D-erythritol kinase, gene ispE (SbBS512_E1372), UniProt B2TZV6, EC 2.7.1.148
  4-CDP-2-C-methyl-D-erythritol + ATP = 4-CDP-2-C-methyl-D-erythritol 2-phosphate + ADP + H(+) [RHEA:18437]
  Function: Catalyzes the phosphorylation of the position 2 hydroxy group of 4-diphosphocytidyl-2C-methyl-D-erythritol.
  Evidence for the pathway: by sequence model
Step 4 of 6: 2-C-methyl-D-erythritol 2,4-cyclodiphosphate synthase, gene ispF (SbBS512_E3128), UniProt B2TZI5, EC 4.6.1.12
  4-CDP-2-C-methyl-D-erythritol 2-phosphate = 2-C-methyl-D-erythritol 2,4-cyclic diphosphate + CMP [RHEA:23864]
  Cofactors: a divalent metal cation
  Evidence for the pathway: by sequence model
Step 5 of 6: 4-hydroxy-3-methylbut-2-en-1-yl diphosphate synthase (flavodoxin), gene ispG (SbBS512_E2890), UniProt B2TXU0, EC 1.17.7.3
  (2E)-4-hydroxy-3-methylbut-2-enyl diphosphate + oxidized [flavodoxin] + H2O + 2 H(+) = 2-C-methyl-D-erythritol 2,4-cyclic diphosphate + reduced [flavodoxin] [RHEA:43604]
  Cofactors: [4Fe-4S] cluster
  Evidence for the pathway: by sequence model
Step 6 of 6: 4-hydroxy-3-methylbut-2-enyl diphosphate reductase, gene ispH (SbBS512_E0033), UniProt B2U248, EC 1.17.7.4
  isopentenyl diphosphate + 2 oxidized [2Fe-2S]-[ferredoxin] + H2O = (2E)-4-hydroxy-3-methylbut-2-enyl diphosphate + 2 reduced [2Fe-2S]-[ferredoxin] + 2 H(+) [RHEA:24488]
  dimethylallyl diphosphate + 2 oxidized [2Fe-2S]-[ferredoxin] + H2O = (2E)-4-hydroxy-3-methylbut-2-enyl diphosphate + 2 reduced [2Fe-2S]-[ferredoxin] + 2 H(+) [RHEA:24825]
  Cofactors: [4Fe-4S] cluster
  Evidence for the pathway: by sequence model
